CYTH3: pathway-derived functional interactions
Reactome functional interaction network. Organism: Homo sapiens.

- CYTH3 acts on [activation, same complex, shared input] ARF1.
- CYTH3 acts on [activation] ARF5, ARF6.